EC 2.4.1.369: enterobactin C-glucosyltransferase (BRENDA)
Synonyms: iroB
MetaCyc pathways: salmochelin biosynthesis

Luo, M.; Lin, H.; Fischbach, M.A.; Liu, D.R.; Walsh, C.T.; Groves, J.T. Enzymatic tailoring of enterobactin alters membrane partitioning and iron acquisition (2006), ACS Chem. Biol., 1, 29-32 .
Organisms: Escherichia coli O6:H1, Escherichia coli O6:H1 CFT073
Protein: iroB (A0A0H2V630) [Escherichia coli O6:H1, Escherichia coli O6:H1 CFT073]
Function: physiological function (glucosylation of enterobactin by IroB and macrolactone linearization by IroE increases the ability of the pathogen to aquire iron. In the presence of phospholipid vesicles, the iron acquisition rate of Enterobactin is significantly increased by glucosylation and macrolactone hydrolysis) [Escherichia coli O6:H1]

Fischbach, M.A.; Lin, H.; Liu, D.R.; Walsh, C.T. In vitro characterization of IroB, a pathogen-associated C-glycosyltransferase (2005), Proc. Natl. Acad. Sci. USA, 102, 571-576 .
Organisms: Escherichia coli O6:H1, Escherichia coli O6:H1 CFT073
Protein: iroB (A0A0H2V630) [Escherichia coli O6:H1, Escherichia coli O6:H1 CFT073]
Natural substrates and products: no substrate: N-(2,3-dihydroxybenzoyl)serine [Escherichia coli O6:H1, Escherichia coli O6:H1 CFT073]; UDP-alpha-D-glucose + diglucosyl-enterobactin -> UDP + triglucosyl-enterobactin [Escherichia coli O6:H1, Escherichia coli O6:H1 CFT073]; UDP-alpha-D-glucose + enterobactin -> UDP + monoglucosyl-enterobactin [Escherichia coli O6:H1, Escherichia coli O6:H1 CFT073]; UDP-alpha-D-glucose + monoglucosyl-enterobactin -> UDP + diglucosyl-enterobactin [Escherichia coli O6:H1, Escherichia coli O6:H1 CFT073]
KM: 0.005 mM for enterobactin (pH 7.5, 25°C) [Escherichia coli O6:H1]; 0.013 mM for UDP-alpha-D-glucose (pH 7.5, 25°C) [Escherichia coli O6:H1]
kcat: 0.16 s-1 for UDP-alpha-D-glucose (pH 7.5, 25°C) [Escherichia coli O6:H1]; 0.18 s-1 for enterobactin (pH 7.5, 25°C) [Escherichia coli O6:H1]
Function: physiological function (IroB transfers glucosyl groups from uridine-5'-diphosphoglucose to C5 of one, two, or three of the 2,3-dihydroxybenzoyl units of enterobactin to yield monoglucosyl-C-enterobactin, diglucosyl-C-enterobactin, and triglucosyl-C-enterobactin, known as salmochelins) [Escherichia coli O6:H1]
Names used: iroB [Escherichia coli O6:H1]